Caption: Nitrate (NO3−) is taken up by nitrate transporters (NRT) in roots and reduced in leaves to nitrite (NO2−) by nitrate reductase (NR). Besides the transport to chloroplasts where it is reduced to ammonium (NH4+) and incorporated into amino acids (AA), nitrite can be reduced to nitric oxide (NO) by any favourable reducing power. NO is also thought to be generated from other sources, such as L-arginine. NO reacts with reduced glutathione (GSH) producing S-nitrosoglutathione (GSNO), the major cellular reservoir of NO. The levels of GSNO are controlled by the enzyme GSNO reductase (GSNOR), which catalyses the reduction of GSNO to oxidized glutathione (GSSG) and ammonium (NH3). GSNO inhibits nitrate uptake and reduction and NO S-nitrosylates and inhibits GSNOR preventing GSNO degradation. In this way NO, one of the end products of nitrogen metabolism, feedback regulates flux through nitrate assimilation pathways and controls its bioavailability by modulating its own consumption.
Paper: S-nitrosothiols regulate nitric oxide production and storage in plants through the nitrogen assimilation pathway. Lucas Frungillo, et al. Nat Commun. 2014;5:5401-5401. PMC4229994, F5
Pathway figure: S-nitrosothiols regulate nitric oxide production and storage in plants through the nitrogen assimilation pathway
